Peptidoglycan biosynthesis in Candidatus Midichloria mitochondrii
Subsystem of Lesiczka2024 - Genome-scale Metabolic Model Midichloria mitochondrii (BioModels MODEL2404170001), a genome-scale metabolic model of Candidatus Midichloria mitochondrii. It holds 6 reactions and 6 genes.
The model assigns no subsystems; reactions are grouped by the KEGG pathway of their KEGG reaction, so a group may be only a fragment of its pathway.

- 2 D-Alanine + ATP <-> ADP + D-Alanyl-D-alanine + H+ + Phosphate in the cytosol. D-alanine-D-alanine ligase (reversible) (EC 6.3.2.4), encoded by Ir9_Mm_01276.
- Phosphoenolpyruvate + UDP-N-acetyl-D-glucosamine -> Phosphate + UDP-N-acetyl-3-O-(1-carboxyvinyl)-D-glucosamine in the cytosol. UDP-N-acetylglucosamine 1-carboxyvinyltransferase (EC 2.5.1.7), encoded by Ir9_Mm_01009.
- H+ + NADPH + UDP-N-acetyl-3-O-(1-carboxyvinyl)-D-glucosamine -> NADP+ + UDP-N-acetylmuramate in the cytosol. UDP-N-acetylenolpyruvoylglucosamine reductase (EC 1.3.1.98), encoded by Ir9_Mm_00473.
- L-Alanine + ATP + UDP-N-acetylmuramate -> ADP + H+ + Phosphate + UDP-N-acetylmuramoyl-L-alanine in the cytosol. UDP-N-acetylmuramoyl-L-alanine synthetase (EC 6.3.2.8), encoded by Ir9_Mm_01173.
- ATP + D-Glutamate + UDP-N-acetylmuramoyl-L-alanine -> ADP + H+ + Phosphate + UDP-N-acetylmuramoyl-L-alanyl-D-glutamate in the cytosol. UDP-N-acetylmuramoyl-L-alanyl-D-glutamate synthetase (EC 6.3.2.9), encoded by Ir9_Mm_00959.
- UDP-N-acetyl-D-glucosamine + Undecaprenyl-diphospho-N-acetylmuramoyl-L-alanyl-D-glutamyl-meso-2,6-diaminopimeloyl-D-alanyl-D-alanine -> H+ + Undecaprenyl-diphospho-N-acetylmuramoyl-(N-acetylglucosamine)-L-ala-D-glu-meso-2,6-diaminopimeloyl-D-ala-D-ala + UDP in the cytosol. UDP-N-acetylglucosamine-N-acetylmuramyl-(pentapeptide)pyrophosphoryl-undecaprenol N-acetylglucosamine transferase (EC 2.4.1.227), encoded by Ir9_Mm_01213.

Genes: Ir9_Mm_01276, Ir9_Mm_01009, Ir9_Mm_01213, Ir9_Mm_00959, Ir9_Mm_01173, Ir9_Mm_00473